Pathway figure: Canonical Wnt signaling manipulation during bacterial infection of epithelial cells
Paper: Bacterial Manipulation of Wnt Signaling: A Host-Pathogen Tug-of-Wnt. Madison R. Rogan, et al. Front Immunol. 2019;10:2390. PMC6811524, F3
Automatic matches of the figure's words to Homo sapiens gene names (unchecked): APC, CTNNB1, IL6, CCND1, MMP7, CDH1, GSK3B, OLFM4, BCL2

Caption: Canonical Wnt signaling manipulation during bacterial infection of epithelial cells. (A) S. enterica infection of intestinal epithelial cells inhibits Wnt signaling through an unknown mechanism (left). Activity of the E3 ubiquitin ligase β-TrCP, which targets both β-catenin and IκBα for proteasomal degradation, stabilizes NF-κB levels which causes nuclear translocation of the protein and expression of pro-inflammatory target genes. Wnt signaling is also inhibited in the GVB during infection, promoting bacterial access to vasculature by increasing vascular permeability. S. enterica secretes the T3SS effectors AvrA and SopB into intestinal M cells and crypt-localized epithelial cells which causes activation of canonical Wnt signaling (right). Deubiquitinase AvrA and phosphatase SopB induce pathway activation through reversal of β-catenin posttranslational modifications, promoting expression of β-catenin-dependent genes that drive EMT in M cells, induce intestinal stem cell proliferation, and inhibit NF-κB activity in stem cells. (B) C. trachomatis infection of reproductive tract epithelium induces breakdown of adherens junctions and accumulation of β-catenin in the cytoplasm (left). β-catenin localizes to the chlamydial inclusion and translocates into the nucleus to activate transcription. Pathway activity promotes the bacterial developmental cycle through unknown mechanisms as well as drives expression of OLFM4 which is known to inhibit NF-κB signaling. C. pneumoniae expresses inclusion membrane protein Cpn1027 during infection of respiratory epithelium (right). Cpn1027 recruits Caprin2, a scaffold protein of the β-catenin destruction complex, as well as GSK3β, thereby reducing β-catenin turnover and allowing nuclear translocation for expression of target gene BCL2 to inhibit host cell apoptosis.
